# Milk-Alkali Syndrome
Organism: Homo sapiens
Source: DisGeNet, disease

Members (13):
1. CALCA, CALCR, CASR, CYP24A1, CYP27B1, IL6, KL, PTH, PTHLH, SLC34A1, TNF, TNFRSF11B, TNFSF11